Drug: Isomethadone (INN)
KEGG drug D12676

Properties:
  Formula: C21H27NO
  Exact mass: 309.2093
  Mol weight: 309.44

Efficacy:
  Analgesic (narcotic), Opioid receptor agonist

Targets:
  OPRD1
  OPRM1

Pathways of the targets:
  Neuroactive ligand-receptor interaction (hsa04080)
  Morphine addiction (hsa05032)

Class:
  Neuropsychiatric agent
  DG01564  Opioid receptor agonist
  Analgesic
  DG01984  Opioid analgesics

Classification:
  Drug groups > Neuropsychiatric agent > DG01564  Opioid receptor agonist
  Drug groups > Analgesic > DG01984  Opioid analgesics
  Target-based classification of drugs > G Protein-coupled receptors > Rhodopsin family > Opioid > OPRM1
  Target-based classification of drugs > G Protein-coupled receptors > Rhodopsin family > Opioid > OPRD1
  Narcotics and psychotropics in Japan [br08308.html] > Narcotics by Control Act Article 2 Table 1 (74 substances)

Cross-references:
  CAS: 466-40-0
  PubChem: 497621089
